Caption: Pathway and operon for ethanolamine degradation. Ado-B12 serves as a coinducer of the operon and cofactor for EA-lyase. Degradation of ethanolamine provides both a carbon source and nitrogen source (). Cbi (cobinamide) is a corrinoid lacking upper and lower ligands that can be adenosylated by CobA to produce Ado-Cbi, a biosynthetic precursor of B12. All eut genes are indicated above the map with the two normal promoters: the major regulated promoter (PI) and the minor constitutive eutR promoter (PII) (, -). Transposon-associated introduced promoters are below the map.
Paper: Evidence that a B12-Adenosyl Transferase Is Encoded within the Ethanolamine Operon of Salmonella enterica. David E. Sheppard, et al. J Bacteriol. 2004 Nov;186(22):7635-7644. PMC524904, F1
Pathway figure: Pathway and operon for ethanolamine degradation
